Antifungal tolerance
The Quiet and Underappreciated Rise of Drug-Resistant Invasive Fungal Pathogens. Amir Arastehfar, et al. J Fungi (Basel). 2020 Sep;6(3):138. PMC7557958, F2

Mechanisms of antifungal tolerance. The mechanisms include rapid coordination of numerous signal transduction pathways that depend on the antifungal drug used. Echinocandin tolerance mechanism, known as the cell wall integrity pathway, involves protein kinase C (PKC), high-osmolarity glycerol (HOG), and calcineurin pathways, followed by the overexpression of chitin synthase, and FKS1 and FKS2 to compensate for the reduction of β-1,3-d-glucan level in the cell wall. Membrane integrity pathway orchestrates the azole tolerance pathways, which includes PKC and calcineurin pathways. As it is shown, HSP90 plays a critical role in antifungal tolerance by stabilizing the key regulatory proteins.

Automatic matches of the figure's words to Homo sapiens gene names (unchecked): HCCS, PPP3R2, PPP3CA, PPP3CB, PPP3CC, PPP3R1
